Pathway figure: Avoidance and subversion of eukaryotic homeostatic autophagy mechanisms by bacterial pathogens
Paper: Avoidance and subversion of eukaryotic homeostatic autophagy mechanisms by bacterial pathogens. Cheryl Miller, et al. J Mol Biol. ;428(17):3387-3398. PMC5010449, Figure 3
Candidate Homo sapiens genes, from OCR of the figure and alias matching: ATG5, ULK1, BECN1

Caption: (A) Following internalization, Francisella resides in a vacuole that sequentially acquires markers of early endosomes (EE) and late endosomes (LE). Francisella escapes the original vacuole before lysosomal fusion to reach the cytosol. Once in the cytosol, the F. tularensis capsular and lipopolysaccharide O-antigen is an essential component of xenophagy avoidance. Francisella replicates rapidly in the cytosol of host cells and is found adjacent to autophagosomes. F. tularensis acquires amino acids generated via autophagy in an Atg5 independent manner. After extensive replication in murine macrophages, some bacteria are found in Francisella-containing vacuoles (FCVs). (B) Brucella exploits functions of the host secretory pathway to grow within membrane bound compartments called Brucella-containing vacuoles (BCV) throughout its intracellular life cycle. Brucella first traffics along the endocytic pathway in an endosomal BCV (eBCV), which acquires early endosomal (EE) markers then late endosomal (LE) markers, and partially fuses with lysosomes. Brucella then accesses the secretory pathway via interactions with endoplasmic reticulum (ER) exit sites (ERES) to access the ER. B. abortus requires the autophagy proteins ATG9 and WIPI, for biogenesis of the replicative BCV (rBCV) derived from ER membranes. After extensive replication, some rBCV are engulfed by autophagosome-like structures to become autophagic BCVs (aBCVs), which are involved in bacterial release and cell-to-cell spread. B. abortus selectively subverts several autophagy initiation complexes containing ULK1, BECN1, VPS34 and PI3P to generate an autophagic vacuole important for egress and cell-to-cell spread.
